Ligand: RA (made or released through ALDH1A3)
Organism: Homo sapiens

Receptors in cell-cell communication lists:
1. RARA+CRABP2: listed by CellChatDB v2; RA signalling; non-protein signaling
2. RARA+RXRA+CRABP2: listed by CellChatDB v2; RA signalling; non-protein signaling
3. RARB+CRABP2: listed by CellChatDB v2; RA signalling; non-protein signaling
4. RARB+RXRB+CRABP2: listed by CellChatDB v2; RA signalling; non-protein signaling
5. RARG+CRABP2: listed by CellChatDB v2; RA signalling; non-protein signaling
6. RARG+RXRG+CRABP2: listed by CellChatDB v2; RA signalling; non-protein signaling
7. RORB (Nuclear receptor ROR-beta): listed by CellChatDB v2; RA signalling; non-protein signaling
8. RXRA+CRABP2: listed by CellChatDB v2; RA signalling; non-protein signaling
9. RXRB+CRABP2: listed by CellChatDB v2; RA signalling; non-protein signaling
10. RXRG+CRABP2: listed by CellChatDB v2; RA signalling; non-protein signaling